Consequences of the genetic manipulation of IKKB on the metabolic phenotype of mice
Implication of inflammatory signaling pathways in obesity-induced insulin resistance. Jean-François Tanti, et al. Front Endocrinol (Lausanne). 2012;3:181. PMC3539134, F4

Consequences of the genetic manipulation of IKKβ on the metabolic phenotype of mice. Constitutive activation of IKKβ (CA IKKβ) in hepatocytes results in a deterioration of the insulin sensitivity of lean mice. At the opposite constitutive activation of IKKβ in adipocytes protects the mice against obesity and insulin resistance when fed a high-fat diet. Study of heterozygote IKKβ mice (IKKβ+/-) or of mice with a tissue specific inactivation of IKKβ in the central nervous system (CNS), hepatocytes, myeloid cells, or muscles demonstrates that activation of IKKβ/NF-κB pathway is a core mechanism that connects metabolic inflammation and insulin resistance in peripheral metabolic tissues, except muscles, and in the central nervous system.

Automatic matches of the figure's words to Homo sapiens gene names (unchecked): CASP14, CD36, IKBKB
